# SNO1-SNZ1 pyridoxal 5'-phosphate synthase complex
Organism: Saccharomyces cerevisiae S288C
Complex Portal accession: CPX-1370

Catalyzes the hydrolysis of glutamine to glutamate and ammonia, thus supplying ammonia as a source of the ring nitrogen of pyridoxine as part of the biosynthesis of pyridoxal 5'-phosphate. SNZ1 may act as a synthetase that mediates the coupling of ammonia with an unknown acceptor substrate, possibly via a tunnel in the synthetase subunit.

Gene Ontology: pyridoxal 5'-phosphate synthase (glutamine hydrolysing) activity (GO:0036381); pyridoxal phosphate biosynthetic process (GO:0042823); glutamine catabolic process (GO:0006543); glutaminase complex (GO:1903600)

Components:
- SNO1 (Pyridoxal 5'-phosphate synthase subunit SNO1, UniProt Q03144)
- SNZ1 (Pyridoxal 5'-phosphate synthase subunit SNZ1, UniProt Q03148)

EC: 4.3.3.6, 3.5.1.2
Evidence: physical interaction evidence used in manual assertion (ECO:0000353); intact:EBI-16519426